L-proline biosynthesis in Vibrio vulnificus (strain YJ016)

Class: Amino-acid biosynthesis

Sub-pathway: L-glutamate 5-semialdehyde from L-glutamate
Step 1 of 2: Glutamate 5-kinase, gene proB (VV0858), UniProt Q7MN59, EC 2.7.2.11
  L-glutamate + ATP = L-glutamyl 5-phosphate + ADP [RHEA:14877]
  Location: Cytoplasm
  Evidence for the pathway: by sequence model
Step 2 of 2: Gamma-glutamyl phosphate reductase, gene proA (VV0859), UniProt Q7MN58, EC 1.2.1.41
  L-glutamate 5-semialdehyde + phosphate + NADP(+) = L-glutamyl 5-phosphate + NADPH + H(+) [RHEA:19541]
  Location: Cytoplasm
  Function: Catalyzes the NADPH-dependent reduction of L-glutamate 5-phosphate into L-glutamate 5-semialdehyde and phosphate. The product spontaneously undergoes cyclization to form 1-pyrroline-5-carboxylate.
  Evidence for the pathway: by sequence model
